MNXR197654: reaction in the MetaNetX namespace

Reaction: IdB 1027 (MNXM1372543) + 3 H(+) (MNXM1) + 2 NADPH (MNXM738702) = 2 NADP(+) (MNXM5) + (-)-catechin (MNXM734432)
Mass and charge balanced.
Compounds:
- IdB 1027 (MNXM1372543; seedM:cpd03502), C15H9O6, charge -1, SMILES O=C1C=C([O-])C2=CC(=O)C(C3=CC=C(O)C(O)=C3)OC2=C1
- H(+) (MNXM1; mnx:PROTON), H, charge 1, SMILES [H+]
- NADPH (MNXM738702; chebi:57783), C21H26N7O17P3, charge -4, SMILES NC(=O)C1=CN([C@@H]2O[C@H](COP(=O)([O-])OP(=O)([O-])OC[C@H]3O[C@@H](N4C=NC5=C4N=CN=C5N)[C@H](OP(=O)([O-])[O-])[C@@H]3O)[C@@H](O)[C@H]2O)C=CC1
- NADP(+) (MNXM5; chebi:58349), C21H25N7O17P3, charge -3, SMILES NC(=O)C1=CC=C[N+]([C@@H]2O[C@H](COP(=O)([O-])OP(=O)([O-])OC[C@H]3O[C@@H](N4C=NC5=C4N=CN=C5N)[C@H](OP(=O)([O-])[O-])[C@@H]3O)[C@@H](O)[C@H]2O)=C1
- (-)-catechin (MNXM734432; chebi:33992), C15H14O6, charge 0, SMILES OC1=CC2=C(C[C@@H](O)[C@H](C3=CC(O)=C(O)C=C3)O2)C(O)=C1

The same reaction in each source database:
- ModelSEED rxn43980: 2 NADP + (-)-Catechin = 2 NADPH + 2 H+ + IdB 1027
